A KEGG ortholog group

Functional classification:
KEGG Orthology (KO) > Brite Hierarchies > Protein families: genetic information processing > Membrane trafficking
Membrane trafficking > Endocytosis > Rab GTPases and associated proteins > Rab associated proteins

This ortholog is Rab GTPase-binding effector protein 2.
KEGG ortholog K20130
Symbol: RABEP2

Genes in model organisms:
Homo sapiens (human): RABEP2
Mus musculus (house mouse): Rabep2
Rattus norvegicus (rat): Rabep2
Danio rerio (zebrafish): rabep2

Cross-references:
GO: 0005096

References:
Gournier H et al. Two distinct effectors of the small GTPase Rab5 cooperate in endocytic membrane fusion. EMBO J 17:1930-40 (1998) PMID:9524116
